Caption: Proposed roles of TPP and TPP-dependent enzymes in CPC biosynthesis in Acremonium chrysogenum. TPP: thiamine diphosphate, a biologically active form of thiamine. ALS (acetolactate synthase), TK (transketolase), PDC (pyruvate decarboxylase) and KGDH (α-ketoglutarate dehydrogenase) are TPP-dependent enzymes (square open boxes). ALS is involved in L-valine synthesis; PDC decarboxylates pyruvate to generate acetyl-CoA. Most NADPH is generated in the pentose phosphate pathway, which is related to TK activity. Acetyl-CoA and NADPH are important in cysteine biosynthesis. L-valine, cysteine, and L-α-AAA are the precursor acids in CPC biosynthesis; thus, acetyl-CoA and NADPH are also important in CPC biosynthesis.
Paper: Acthi, a thiazole biosynthesis enzyme, is essential for thiamine biosynthesis and CPC production in Acremonium chrysogenum. Yan Liu, et al. Microb Cell Fact. 2015;14:50. PMC4416257, F1
Pathway figure: Proposed roles of TPP and TPP-dependent enzymes in CPC biosynthesis in Acremonium chrysogenum
